# 3-Hydroxymonoethylglycinexylidide
KEGG compound C16572

[Properties]
- Formula: C12H18N2O2
- Exact mass: 222.1368
- Mol weight: 222.28

[Reactions]
- 3-Hydroxylidocaine <=> 3-Hydroxymonoethylglycinexylidide (R08297)
- Monoethylglycinexylidide <=> 3-Hydroxymonoethylglycinexylidide (R08298)

[Pathways]
- Drug metabolism - cytochrome P450 (map00982)

[Cross-references]
- CAS: 34604-56-3
- PubChem: 51090901
- ChEBI: 80575
- NIKKAJI: J356.054F
